ammonium 4,8-dioxa-3H-perfluorononanoate
Rattus norvegicus, Comparative Toxicogenomics Database, MeSH C558144

Ammonium 4,8-dioxa-3H-perfluorononanoate results in increased expression of mRNA:
- Pax8 (PMID 34246126)
